Sulfonamides
Chlorocebus aethiops, Comparative Toxicogenomics Database, MeSH D013449

Interactions in context:
- Sulfonamides analog binds to and results in decreased activity of RXRA protein (PMID 19095448)
- Sulfonamides analog binds to and results in increased activity of RXRA protein (PMID 19095448)
- Sulfonamides analog binds to and results in decreased activity of RXRB protein (PMID 19095448)
- Sulfonamides analog binds to and results in increased activity of RXRB protein (PMID 19095448)
- Sulfonamides analog binds to and results in decreased activity of RXRG protein (PMID 19095448)
- Sulfonamides analog binds to and results in increased activity of RXRG protein (PMID 19095448)
